Caption: Redox modification on cysteine residues of NF-κB and JAK/STAT signaling pathway. Intracellular ROS induce the phosphorylation of STAT3 Try705 and triggers dimerisation of STAT3, then, dimerisation of STAT3 translocates to nucleus. Extracellular ROS induces STAT3 activation by oxidation of EGFR cys797 while intracellular ROS induces STAT dimerization by oxidation of STAT3 cys253. Whereas ROS-induced S-glutathionylation on cys328 and cys542 impairs STAT3 phosphorylation, damages STAT3 dimerisation and inactivates targeted gene transcription. The NEMO cys347 and cys54 disulfide bond formation leads to IκB phosphorylation and release NF-κB, then NF-κB translocates to nucleus. Whereas ROS induced s-gluthionylation on cys189 of IKKβ inactivates NF-κB.
Paper: Redox Imbalance in the Development of Colorectal Cancer. Hao Liu, et al. J Cancer. 2017;8(9):1586-1597. PMC5535714, F4
Pathway figure: Redox modification on cysteine residues of NFKB and JAK/STAT signaling pathway
